small nucleolar RNA SNORD109
KEGG ortholog K27128
Symbol: SNORD109

Genes in model organisms
  Homo sapiens (human): SNORD109A, SNORD109B
  Drosophila melanogaster (fruit fly): Dmel_CR34662
